EC 2.6.1.16: glutamine-fructose-6-phosphate transaminase (isomerizing) (BRENDA) (part 1 of 4)
Reaction: L-glutamine + D-fructose 6-phosphate = L-glutamate + D-glucosamine 6-phosphate
Class: Transferases > Transferring nitrogenous groups > Transaminases
Synonyms: 2-amino-2-deoxy-D-glucose-6-phosphate ketol-isomerase, EC 5.3.1.19, Gfa1, Gfa1p, GFAT, GFPT1, GlcN-6-P synthase, GlmS, glmS ribozyme, glucosamine 6-phosphate synthase, glucosamine 6-phosphate synthetase, glucosamine phosphate isomerase (glutamine-forming), glucosamine synthase, glucosamine-6-P synthase, glucosamine-6-phosphate isomerase (glutamine-forming), glucosamine-6-phosphate synthase, glucosamine-6-phosphate synthetase, glucosamine-6P synthase, glucosamine:fructose-6-phosphate aminotransferase, glutamine-fructose 6-phosphate amidotransferase, glutamine-fructose 6-phosphate aminotransferase, glutamine-fructose-6-phosphate aminotransferase, glutamine-fructose-6-phosphate transaminase 1, glutamine: fructose-6-phosphate amidotransferase, glutamine: fructose-6-phosphate amidotransferase 1, glutamine: fructose-6-phosphate aminotransferase, glutamine:fructose-6-phosphate amidotransferase, glutamine:fructose-6-phosphate aminotransferase, hexosephosphate aminotransferase, isomerase, glucosamine phosphate (glutamine-forming), L-glutamine D-fructose 6-phosphate amidotransferase, L-glutamine fructose 6-phosphate transamidase, L-glutamine: D-fructose-6-phosphate amidotransferase, L-glutamine: L-fructose-6-phosphate amidotransferase, L-glutamine:D-fructose-6-phosphate amidotransferase, L-glutamine:D-fructose-6-phosphate amidotransferase (hexose isomerizing), L-glutamine:D-fructose-6-phosphate amidotransferase (hexose-isomerizing), L-glutamine:L-fructose-6-phosphate amidotransferase
BRENDA pathways: UDP-GlcNAc biosynthesis
KEGG pathways: Alanine, aspartate and glutamate metabolism; Amino sugar and nucleotide sugar metabolism; Biosynthesis of secondary metabolites; Starch and sucrose metabolism
MetaCyc pathways: CMP-legionaminate biosynthesis I; UDP-N-acetyl-D-galactosamine biosynthesis III; UDP-N-acetyl-D-glucosamine biosynthesis I; UDP-N-acetyl-D-glucosamine biosynthesis II

Ghosh, S.; Blumenthal, H.J.; Davidson, E.; Roseman, S. Glucosamine metabolism.V. Enzymatic synthesis of glucosamine 6-phosphate (1960), J. Biol. Chem., 235, 1265-1273.
Organisms: Aspergillus flavus, Aspergillus parasiticus, Colletotrichum gloeosporioides, Escherichia coli, Helminthosporium sativum, Hypomyces rosellus, Neurospora crassa, Neurospora tetrasperma, Penicillium chrysogenum, Penicillium sp., Rattus norvegicus
Protein: rat [Rattus norvegicus]
Substrates and products: L-glutamine + D-fructose 6-phosphate -> L-glutamate + D-glucosamine 6-phosphate [Penicillium chrysogenum, Aspergillus flavus, Colletotrichum gloeosporioides, Aspergillus parasiticus, Penicillium sp., Hypomyces rosellus, Helminthosporium sativum, Neurospora tetrasperma]; L-glutamine + D-fructose 6-phosphate => L-glutamate + D-glucosamine 6-phosphate (specific for: L-glutamine) [Escherichia coli, Rattus norvegicus, Neurospora crassa]
Cofactors: no cofactor requirement [Escherichia coli, Rattus norvegicus, Neurospora crassa]
Inhibitors (-): 6-diazo-5-oxo-L-norleucine [Escherichia coli, Neurospora crassa, Rattus norvegicus]; azaserine (weak) [Escherichia coli, Rattus norvegicus]; azaserine [Neurospora crassa]
KM: 0.38 mM for D-fructose 6-phosphate (pH 7.7, 37°C) [Rattus norvegicus]; 0.65 mM for L-glutamine (pH 7.0, 37°C) [Escherichia coli]; 0.75 mM for D-fructose 6-phosphate (pH 7.0, 37°C) [Neurospora crassa]; 1.6 mM for L-glutamine (pH 7.7, 37°C) [Rattus norvegicus]; 2 mM for D-fructose 6-phosphate (pH 7.0, 37°C) [Escherichia coli]
Source tissue: liver [Rattus norvegicus, Penicillium chrysogenum, Aspergillus flavus, Colletotrichum gloeosporioides, Aspergillus parasiticus, Penicillium sp., Hypomyces rosellus, Helminthosporium sativum, Neurospora tetrasperma]
pH optimum: 6.7 [Neurospora crassa]; 7.7 (assay at) [Escherichia coli, Rattus norvegicus]; 7.7-7.9 [Rattus norvegicus]; 7.9 [Escherichia coli]
Temperature optimum: 37 °C (assay at) [Escherichia coli, Rattus norvegicus]
Stability: inactivated by freezing and thawing [Escherichia coli]; inactivated when exposed to a solution of pH 5.5 or below [Escherichia coli, Rattus norvegicus, Neurospora crassa]; very unstable [Rattus norvegicus]
Storage: -18°C, little loss of activity after 1 week for lyophilized material after calcium phosphate gel treatment [Neurospora crassa]; 0-2°C, potassium phosphate buffer, pH 7.0, 0.06 M L-glutamine, 0.01 M EDTA, stable for up to 3 or 4 weeks [Escherichia coli]

Gryder, R.M.; Pogell, B.M. Further studies on glucosamine 6-phosphate synthesis by rat liver enzymes (1960), J. Biol. Chem., 235, 558-562.
Organisms: Rattus norvegicus
Protein: rat
Substrates and products: L-glutamine + D-fructose 6-phosphate -> L-glutamate + D-glucosamine 6-phosphate
Inhibitors (-): pyridoxamine-5'-phosphate
Specific activity: 0.013 µmol/min/mg
Source tissue: liver

Trujillo, J.L.; Gan, J.C. Purification and some kinetic properties of bovine thyroid gland L-glutamine D-fructose-6-phosphate amidotransferase (1974), Int. J. Biochem., 5, 515-523.
Organisms: Bos taurus
Protein: bovine
Substrates and products: L-glutamine + D-fructose 6-phosphate -> L-glutamate + D-glucosamine 6-phosphate
Inhibitors (-): 6-diazo-5-oxo-L-norleucine (competitive with respect to L-glutamine); UDP-N-acetylglucosamine (competitive with respect to D-fructose 6-phosphate, non-competitive with respect to L-glutamine)
Source tissue: thyroid gland
Molecular weight: 350000 Da (gel filtration)
pH optimum: 7.4

Malathy, K.; Kurup, P.A. Inhibition of hexosephosphate aminotransferase activity in vitro by tolbutamide (1972), Indian J. Biochem. Biophys., 9, 310-312.
Organisms: Rattus norvegicus
Protein: rat
Substrates and products: L-glutamine + D-fructose 6-phosphate -> L-glutamate + D-glucosamine 6-phosphate
Activators (+): chondroitin sulfate B
Inhibitors (-): Tolbutamide (80% inhibition at 2 mg/ml)
Source tissue: liver

Ikeda, Y.; Tsuiki, S. Occurrence and properties of a natural activator of L-glutamine:D-fructose 6-phosphate amidotransferase (1972), Sci. Rep. Res. Inst. Tohoku Univ. Med., 19, 53-63.
Organisms: Mus musculus, Rattus norvegicus
Protein: rat [Rattus norvegicus]
Substrates and products: L-glutamine + D-fructose 6-phosphate -> L-glutamate + D-glucosamine 6-phosphate [Mus musculus, Rattus norvegicus]
Activators (+): small acidic compound devoid of SH groups thermolabile at 100°C dialyzable, not precipitable with HClO4 easily separated from proteins in a Sephadex G-25 column [Rattus norvegicus]
Source tissue: ascites tumor cell [Mus musculus]; carcinoma cell [Rattus norvegicus]; liver [Mus musculus, Rattus norvegicus]

Chmara, H.; Andruszkiewicz, R.; Borowski, E. Inactivation of glucosamine-6-phosphate synthetase from Salmonella typhimurium LT 2 SL 1027 by N beta-fumarylcarboxyamido-L-2,3-diamino-propionic acid (1984), Biochem. Biophys. Res. Commun., 120, 865-872.
Organisms: Salmonella enterica subsp. enterica serovar Typhimurium
Protein: LT2
Substrates and products: L-glutamine + D-fructose 6-phosphate -> L-glutamate + D-glucosamine 6-phosphate
Inhibitors (-): N3-fumarylcarboxyamido-L-2,3-diaminopropionic acid (competitive with L-glutamine)
Ki: 0.125 mM for N3-fumarylcarboxyamido-L-2,3-diaminopropionic acid (pH 7.5, 37°C)
Storage: 4°C, 25 mM potassium phosphate buffer, pH 7.5, 1 mM EGTA, 2 mM dithiothreitol, 500 mM sucrose, stable for up to 2 or 3 weeks

Chmara, H.; Andruszkiewicz, R.; Borowski, E. Inactivation of glucosamine-6-phosphate synthethase from Salmonella typhimurium LT2 by fumarolyl diaminopropanoic acid derivatives, a novel group of glutamine analogs (1985), Biochim. Biophys. Acta, 870, 357-366.
Organisms: Salmonella enterica subsp. enterica serovar Typhimurium
Protein: LT2
Substrates and products: L-glutamine + D-fructose 6-phosphate -> L-glutamate + D-glucosamine 6-phosphate
Inhibitors (-): 1,1'-dithiodiformamidine (irreversible inhibition); 4-Glutamylhydroxamate; 5,5'-dithionitrobenzoic acid (irreversible inhibition); 6,6'-Dithiodinicotinic acid (irreversible inhibition); 6-diazo-5-oxo-L-norleucine; albizziin; anticapsin; azaserine; iodoacetamide (irreversible inhibition); iodoacetate; N-ethylmaleimide (irreversible inhibition); N3-(4-Methoxyfumaroyl)-L-2,3-diaminopropanoic acid (L-glutamine and some analogs protect); N3-fumaramoyl-L-2,3-diaminopropanoic acid; N3-fumaroyl-L-2,3-diaminopropanoic acid; N3-fumarylcarboxyamido-L-2,3-diaminopropionic acid; N4-(4-Methoxyfumaroyl)-L-2,4-diaminobutanoic acid; p-hydroxymercuribenzoate
Ki: 0.00027 mM for N3-(4-Methoxyfumaroyl)-L-2,3-diaminopropanoic acid (pH 7.5, 37°C); 0.00028 mM for anticapsin (pH 7.5, 37°C); 0.0075 mM for 6-diazo-5-oxo-L-norleucine (pH 7.5, 37°C); 0.008 mM for N3-fumaroyl-L-2,3-diaminopropanoic acid (pH 7.5, 37°C); 0.019 mM for N3-fumaramoyl-L-2,3-diaminopropanoic acid (pH 7.5, 37°C); 0.095 mM for 4-Glutamylhydroxamate (pH 7.5, 37°C); 0.77 mM for azaserine (pH 7.5, 37°C); 1.5 mM for albizziin (pH 7.5, 37°C)
KM: 0.3 mM for L-glutamine (pH 7.5, 37°C)

Chmara, H.; Zähner, H. The inactivation of glucosamine synthetase from bacteria by anticapsin, the C-terminal epoxyamino acid of the antibiotic tetaine (1984), Biochim. Biophys. Acta, 787, 45-52.
Organisms: Bacillus thuringiensis, Escherichia coli, Paenarthrobacter aurescens, Pseudomonas aeruginosa
Substrates and products: L-glutamine + D-fructose 6-phosphate -> L-glutamate + D-glucosamine 6-phosphate [Escherichia coli, Pseudomonas aeruginosa, Paenarthrobacter aurescens, Bacillus thuringiensis]
Inhibitors (-): 1,1'-dithiodiformamidine (irreversible inhibition) [Bacillus thuringiensis, Escherichia coli, Paenarthrobacter aurescens, Pseudomonas aeruginosa]; 5,5'-dithionitrobenzoic acid (irreversible inhibition) [Bacillus thuringiensis, Escherichia coli, Paenarthrobacter aurescens, Pseudomonas aeruginosa]; 6,6'-Dithiodinicotinic acid (irreversible inhibition) [Bacillus thuringiensis, Escherichia coli, Paenarthrobacter aurescens, Pseudomonas aeruginosa]; anticapsin (L-glutamine protects, irreversible inhibition) [Bacillus thuringiensis, Escherichia coli, Paenarthrobacter aurescens, Pseudomonas aeruginosa]; iodoacetamide (irreversible inhibition) [Bacillus thuringiensis, Escherichia coli, Paenarthrobacter aurescens, Pseudomonas aeruginosa]; N-ethylmaleimide (irreversible inhibition) [Bacillus thuringiensis, Escherichia coli, Paenarthrobacter aurescens, Pseudomonas aeruginosa]
Ki: 0.00011 mM for anticapsin (pH 7.5, 37°C) [Pseudomonas aeruginosa]; 0.00053 mM for anticapsin (pH 7.5, 37°C) [Paenarthrobacter aurescens]; 0.00056 mM for anticapsin (pH 7.5, 37°C) [Escherichia coli]; 0.00075 mM for anticapsin (pH 7.5, 37°C) [Bacillus thuringiensis]
KM: 0.225 mM for L-glutamine (pH 7.5, 37°C) [Paenarthrobacter aurescens]; 0.4 mM for L-glutamine (pH 7.5, 37°C) [Escherichia coli]; 0.6 mM for L-glutamine (pH 7.5, 37°C) [Bacillus thuringiensis]; 0.85 mM for L-glutamine (pH 7.5, 37°C) [Pseudomonas aeruginosa]
Specific activity: 1.2 µmol/min/mg [Pseudomonas aeruginosa]; 3.6 µmol/min/mg [Bacillus thuringiensis]; 4 µmol/min/mg [Escherichia coli]; 8 µmol/min/mg [Paenarthrobacter aurescens]
Temperature optimum: 37 °C (assay at) [Escherichia coli]
Storage: 5°C, potassium phosphate buffer, pH 7.5, 1 mM EDTA, 1 mM dithiothreitol, 0.5 mM L-glutamine, 0.05 mM D-glucose 6-phosphate, 600 mM sucrose, stable for few weeks [Escherichia coli]

Kikuchi, H.; Ikeda, Y.; Tsuiki, S. Inhibition of L-glutamine:D-fructose-6-phosphate aminotransferase by methylglyoxal (1972), Biochim. Biophys. Acta, 289, 303-310.
Organisms: Rattus norvegicus
Protein: rat
Substrates and products: L-glutamine + D-fructose 6-phosphate -> L-glutamate + D-glucosamine 6-phosphate
Inhibitors (-): dihydroxyacetone (weak); dihydroxyacetone phosphate (weak); fructose 1,6-diphosphate (weak); glyceraldehyde 3-phosphate (50% inhibition at 0.2 mM); glycolaldehyde (weak); Glyoxal (50% inhibition at 0.03 mM); L-alpha-glycerophosphate (weak); methylglyoxal (50% inhibition at 0.01 mM, non competitive)
Source tissue: liver
Temperature optimum: 37 °C (assay at)

Norrman, J.; Myers, R.B.; Giddings, T.H.; Cantino, E.C. Partial purification of L-glutamine:D-fructose 6-phosphate aminotransferase from zoospores of Blastocladiella emersonii (1973), Biochim. Biophys. Acta, 302, 173-177.
Organisms: Blastocladiella emersonii
Substrates and products: L-glutamine + D-fructose 6-phosphate -> L-glutamate + D-glucosamine 6-phosphate
Specific activity: 3.5 µmol/min/mg
Source tissue: zoospore
Stability: sucrose needed as stabilizing agent
Storage: -20°C, 0.6 M sucrose, 60% loss of activity after 45 days

McKnight, G.L.; Mudri, S.L.; Mathewes, S.L.; Traxinger, R.R.; Marshall, S.; Sheppard, P.O.; O'Hara, P.J. Molecular cloning, cDNA sequence, and bacterial expression of human glutamine:fructose-6-phosphate amidotransferase (1992), J. Biol. Chem., 267, 25208-25212.
Organisms: Homo sapiens
Natural substrates and products: L-glutamine + D-fructose 6-phosphate -> L-glutamate + D-glucosamine 6-phosphate (enzyme plays a key role in induction of insulin resistance in cultured cells)
Substrates and products: L-glutamine + D-fructose 6-phosphate -> L-glutamate + D-glucosamine 6-phosphate
Subunits: ? * 77000, SDS-PAGE; The fact that the 77 kDa protein expressed in Escherichia coli is sensitive to inhibition by UDP-N-acetylglucosamine is consistent with the idea that mammalian GFAT is comprised of four identical subunits
Molecular weight: 77000 Da (? * 77000, SDS-PAGE)
Cloning: expressed in Escherichia coli

Hosoi, K.; Kobayashi, S.; Ueha, T. Affinity adsorption of L-glutamine D-fructose-6-phosphate aminotransferase to Sepharose coupled with p-chloromercuribenzoate (1978), Biochem. Biophys. Res. Commun., 85, 558-563.
Organisms: Mus musculus
Protein: mouse
Substrates and products: L-glutamine + D-fructose 6-phosphate -> L-glutamate + D-glucosamine 6-phosphate
Inhibitors (-): p-chloromercuribenzoate; UDP-glucose; UDP-N-acetylglucosamine (weak)
Source tissue: small intestine; sublingual gland

Milewski, S.; Chmara, H.; Andruszkiewicz, R.; Borowski, E. N3-haloacetyl derivatives of L-2,3-diaminopropanoic acid: novel inactivators of glucosamine-6-phosphate synthase (1992), Biochim. Biophys. Acta, 1115, 225-229.
Organisms: Bacillus pumilus, Candida albicans, Escherichia coli
Substrates and products: L-glutamine + D-fructose 6-phosphate -> L-glutamate + D-glucosamine 6-phosphate [Escherichia coli, Candida albicans, Bacillus pumilus]
Inhibitors (-): L-2,3-diaminopropanoic acid [Bacillus pumilus, Candida albicans, Escherichia coli]; N3-bromoacetyl-L-2,3-diaminopropanoic acid (competitive with respect to L-glutamine) [Bacillus pumilus, Candida albicans, Escherichia coli]; N3-chloroacetyl-L-2,3-diaminopropanoic acid (competitive with respect to L-glutamine) [Bacillus pumilus, Candida albicans, Escherichia coli]; N3-iodoacetyl-L-2,3-diaminopropanoic acid (competitive with respect to L-glutamine) [Bacillus pumilus, Candida albicans, Escherichia coli]
Ki: 0.0001 mM for N3-bromoacetyl-L-2,3-diaminopropanoic acid (pH 6.5, 25°C) [Candida albicans]; 0.000125 mM for N3-iodoacetyl-L-2,3-diaminopropanoic acid (pH 6.5, 25°C) [Candida albicans]; 0.0006 mM for N3-chloroacetyl-L-2,3-diaminopropanoic acid (pH 6.5, 25°C) [Candida albicans]

Badet, B.; Vermoote, P.; Le Goffic, F. Glucosamine synthetase from Escherichia coli: kinetic mechanism and inhibition by N3-fumaroyl-L-2,3-diaminopropionic derivatives (1988), Biochemistry, 27, 2282-2287.
Organisms: Escherichia coli
Substrates and products: L-glutamine + D-fructose 6-phosphate -> L-glutamate + D-glucosamine 6-phosphate
Inhibitors (-): 6-diazo-5-oxo-L-norleucine; N3-(4-Methoxyfumaroyl)-L-2,3-diaminopropanoic acid; N3-fumaramoyl-L-2,3-diaminopropanoic acid; N3-fumaroyl-L-2,3-diaminopropanoic acid
Ki: 0.00035 mM for N3-(4-Methoxyfumaroyl)-L-2,3-diaminopropanoic acid (pH 7.5, 37°C); 0.0014 mM for 6-diazo-5-oxo-L-norleucine (pH 7.5, 37°C); 0.0551 mM for N3-fumaroyl-L-2,3-diaminopropanoic acid (pH 7.5, 37°C)

Calcagno, M.; Levy, J.A.; Arrambide, E.; Mizraji, E. L-glutamine:D-fructose 6-phosphate amidotransferase of chick cartilage. Evidence for a random mechanism (1971), Enzymologia, 41, 175-182.
Organisms: Gallus gallus
Reaction and mechanism: L-glutamine + D-fructose 6-phosphate = L-glutamate + D-glucosamine 6-phosphate (rapid equilibrium random mechanism)
Substrates and products: L-glutamine + D-fructose 6-phosphate -> L-glutamate + D-glucosamine 6-phosphate
KM: 0.3 mM for L-glutamine (pH 6.3, 38°C); 0.5 mM for D-fructose 6-phosphate (pH 6.3, 38°C)
Specific activity: 0.0047 µmol/min/mg; 4.66 µmol/min/mg
Source tissue: cartilage
pH optimum: 6.1-6.4

Zalkin, H. Glucosamine-6-phosphate synthase (1985), Methods Enzymol., 113, 278-281.
Organisms: Rattus norvegicus
Protein: rat
Substrates and products: L-glutamine + D-fructose 6-phosphate -> L-glutamate + D-glucosamine 6-phosphate
Inhibitors (-): 6-diazo-5-oxo-L-norleucine
Specific activity: 0.16 µmol/min/mg
Source tissue: liver
pH optimum: 7-8
Stability: can be concentrated by precipitation with 2.3 M ammonium sulfate with some concomitant loss of activity
Storage: 4°C or -15°C, 8 days, 50% activity loss; 4°C or 15°C, 50% loss of activity after 8 days

Ellis, D.B.; Sommar, K.M. Biosynthesis of respiratory tract musins. II. Control of hexosamine metabolism by L-glutamine D-fructose 6-phosphate aminotransferase (1972), Biochim. Biophys. Acta, 267, 105-112.
Organisms: Bos taurus
Substrates and products: L-glutamine + D-fructose 6-phosphate -> L-glutamate + D-glucosamine 6-phosphate
Inhibitors (-): 6-diazo-5-oxo-L-norleucine; UDP-N-acetylglucosamine (partial)
Ki: 0.001 mM for 6-diazo-5-oxo-L-norleucine (pH 7.4, 37°C); 0.04 mM for UDP-N-acetylglucosamine (pH 7.4, 37°C)
KM: 0.2 mM for L-glutamine (pH 7.4, 37°C)
Source tissue: trachea
Molecular weight: 350000 Da
pH optimum: 6.5-7.5
pH range: 6-8.5
Temperature optimum: 37 °C (assay at)
Stability: glucose 6-phosphate, 12 mM, required as protective agent during purification

Moriguchi, M.; Yamamoto, K.; Kawai, H.; Tochikura, T. The partial purification of by L-glutamine D-fructose 6-phosphate amidotransferase from Baker's yeast (1976), Agric. Biol. Chem., 40, 1655-1656.
Organisms: Saccharomyces cerevisiae
Natural substrates and products: L-glutamine + D-fructose 6-phosphate -> L-glutamate + D-glucosamine 6-phosphate
Substrates and products: L-glutamine + D-fructose 6-phosphate -> L-glutamate + D-glucosamine 6-phosphate (specific for: L-glutamine)
Activators (+): dithiothreitol (1 mM, activates 1.8fold)
Inhibitors (-): Mercuric chloride (84% inhibition at 1 mM); N-ethylmaleimide (78% inhibition at1 mM); p-chloromercuribenzoate (84% inhibition at 0.1 mM); UDP-N-acetylglucosamine (40% inhibition at 1 mM)
Specific activity: 0.00783 µmol/min/mg
pH optimum: 7 (potassium phosphate buffer)
Thermal stability: 37 °C (90 min, complete loss of activity without stabilizing agent. Dithiothreitol, D-fructose 6-phosphate, D-glucose 6-phosphate or L-glutamine, 1 mM, increase thermal stability at 37°C)
Stability: complete loss of activity after treatment with ammonium sulfate, 30-50% saturation; dithiothreitol, D-fructose 6-phosphate, D-glucose 6-phosphate or L-glutamine, 1 mM, increases thermal stability at 37°C; freezing and thawing has no effect on activity

Badet, B.; Vermoote, P.; Haumont, P.Y.; Lederer, F.; Le Goffic, F. Glucosamine synthetase from Escherichia coli: purification, properties, and glutamine-utilizing site location (1987), Biochemistry, 26, 1940-1948.
Organisms: Escherichia coli
Substrates and products: L-glutamine + D-fructose 6-phosphate => L-glutamate + D-glucosamine 6-phosphate
Inhibitors (-): 6-diazo-5-oxo-L-norleucine; iodoacetamide
Ki: 0.0028 mM for 6-diazo-5-oxo-L-norleucine (pH 7.5, room temperature); 12.6 mM for iodoacetamide (pH 7.5, room temperature)
KM: 0.4 mM for L-glutamine (pH 7.5, 37°C); 2 mM for D-fructose 6-phosphate (pH 7.5, 37°C)
Specific activity: 7.63 µmol/min/mg
Subunits: dimer (2 * 70800, SDS-PAGE)
Molecular weight: 70800 Da (2 * 70800, SDS-PAGE); 170000-193000 Da (gel filtration)
pH optimum: 7.2 (TES buffer)

Vessal, M.; Hassid, W.Z. Partial purification and properties of L-glutamine D-fructose 6-phosphate amidotransferase from Phaseolus aureus (1972), Plant Physiol., 49, 977-981.
Organisms: Vigna radiata var. radiata
Substrates and products: L-glutamine + D-fructose 6-phosphate -> L-glutamate + D-glucosamine 6-phosphate (specific for: L-glutamine); asparagine is not a substrate
Inhibitors (-): UDP-N-acetylglucosamine (competitive inhibitor with respect to D-fructose 6-phosphate)
Ki: 0.0013 mM for UDP-N-acetylglucosamine (pH 6.5, 30°C)
KM: 0.5 mM for L-glutamine (pH 6.5, 30°C); 3.8 mM for D-fructose 6-phosphate (pH 6.5, 30°C)
Specific activity: 0.0144 µmol/min/mg
Source tissue: seed
Molecular weight: 300000 Da (ultrafiltration)
pH optimum: 6.2-6.7 (potassium phosphate buffer)
Temperature optimum: 30 °C (assay at)
Storage: in liquid N2, stable for up to 2 weeks

Kikuchi, H.; Tsuiki, S. Stabilization of glucosaminephosphate synthase from rat liver by hexose 6-phosphates. Properties and interconversion of two molecular forms (1976), Biochim. Biophys. Acta, 422, 231-240.
Organisms: Rattus norvegicus
Protein: rat
Substrates and products: L-glutamine + D-fructose 6-phosphate -> L-glutamate + D-glucosamine 6-phosphate
Inhibitors (-): methylglyoxal (inhibits preincubated enzyme less profoundly than the untreated enzyme)
Source tissue: liver
Molecular weight: 340000 Da (gel filtration, preincubated enzyme); 410000 Da (gel filtration, untreated enzyme)

Kikuchi, H.; Tsuiki, S. Glucosaminephosphate synthase of human liver (1976), Biochim. Biophys. Acta, 422, 241-246.
Organisms: Homo sapiens
Natural substrates and products: L-glutamine + D-fructose 6-phosphate -> L-glutamate + D-glucosamine 6-phosphate (importance for N-acetylglucosamine synthesis in human liver)
Substrates and products: L-glutamine + D-fructose 6-phosphate -> L-glutamate + D-glucosamine 6-phosphate
Inhibitors (-): UDP-N-acetylglucosamine (feed-back inhibition)
Specific activity: 34.8 µmol/min/mg
Source tissue: liver
Stability: isopropanol, 1%, stabilizes during purification
Storage: -25°C, 1 month, 15% activity loss, ammonium sulfate precipitated enzyme

Badet-Denisot, M.A.; Leriche, C.; Massiere, F.; Badet, B. Nitrogen transfer in E. coli glucosamine-6P synthase. Investigations using substrate and bisubstrate analogs (1995), Bioorg. Med. Chem. Lett., 5, 815-820.
Organisms: Escherichia coli
Inhibitors (-): 2-Amino-2-deoxyglucitol 6-phosphate (competitive with respect to D-fructose 6-phosphate); DL-delta-1-pyrroline-5-carboxylate (competitive with respect to L-glutamine)
Ki: 0.023 mM for DL-delta-1-pyrroline-5-carboxylate; 0.088 mM for 2-Amino-2-deoxyglucitol 6-phosphate (takes into account 2.2% of the open form present in a solution of D-fructose 6-phosphate)

Bearne, S.L. Active site-directed inactivation of Escherichia coli glucosamine-6-phosphate synthase. Determination of the fructose 6-phosphate binding constant using a carbohydrate-based inactivator (1996), J. Biol. Chem., 271, 3052-3057.
Organisms: Escherichia coli
Protein: 3000 Hfr strain (ATCC25257)
Inhibitors (-): 2-Amino-2-deoxyglucitol 6-phosphate (competitive with respect to D-fructose 6-phosphate); N-iodoacetylglucosamine 6-phosphate (D-fructose 6-phosphate protects)
Ki: 0.0193 mM for 2-Amino-2-deoxyglucitol 6-phosphate (pH 7.5, 25°C)
Specific activity: 0.24 µmol/min/mg

Hebert, L.F., Jr.; Daniels, M.C.; Zhou, J.; Crook, E.D.; Turner, R.L.; Simmons, S.T.; Neidigh, J.L.; Zhu, J.S.; Baron, A.D.; McClain, D.A. Overexpression of glutamine:fructose-6-phosphate amidotransferase in transgenic mice leads to insulin resistance (1996), J. Clin. Invest., 98, 930-936.
Organisms: Rattus norvegicus
Source tissue: fibroblast

Leriche, C.; Badet-Denisot, M.A.; Badet, B. Affinity labeling of Escherichia coli glucosamine-6-phosphate synthase with a fructose 6-phosphate analog. Evidence for proximity between the N-terminal cysteine and the fructose-6-phosphate-binding site (1997), Eur. J. Biochem., 245, 418-422.
Organisms: Escherichia coli
Inhibitors (-): 1,2-anhydrohexitol 6-phosphate mixture of the four diastereoisomers. Irreversible inactivation. D-fructose 6-phosphate and 2-amino-2-deoxyglucitol protect, L-glutamine does not; D-glucitol 6-phosphate competitive with respect to D-fructose 6-phosphate
Ki (mM): 2.46 D-glucitol 6-phosphate pH 7.2

Teplyakov A.; Galya O.; Badet-Denisot, M.; Badet B. The mechanism of sugar phosphate isomerization by glucosamine 6-phosphate synthase (1999), Protein Sci., 8, 596-602.
Organisms: Escherichia coli
Natural substrates and products: L-glutamine + D-fructose 6-phosphate -> L-glutamate + D-glucosamine 6-phosphate
Crystal structure: two crystal complexes of the isomerase domain with D-glucose 6-phosphate and 2-amino-2-deoxyglucitol 6-phosphate

Huynh, Q.K.; Gulve, E.A.; Dian, T. Purification and characterization of glutamine:fructose 6-phosphate amidotransferase from rat liver (2000), Arch. Biochem. Biophys., 379, 307-313.
Organisms: Rattus norvegicus
Substrates and products: L-glutamine + D-fructose 6-phosphate -> L-glutamate + D-glucosamine 6-phosphate
Inhibitors (-): 4,4'-dithiodipyridine (inactivation reversed by dithiothreitol. Competitive with respect to L-glutamine. Non-competitive with respect to D-fructose 6-phosphate); 5,5'-dithionitrobenzoic acid (inactivation reversed by dithiothreitol); 6-diazo-5-oxo-L-norleucine; UDP-N-acetylglucosamine
Ki: 0.0025 mM for 6-diazo-5-oxo-L-norleucine; 0.0183 mM for UDP-N-acetylglucosamine
KM: 0.4 mM for D-fructose 6-phosphate; 0.8 mM for L-glutamine
Specific activity: 0.866 µmol/min/mg
Source tissue: liver
Subunits: tetramer (4 * 75000, gel filtration, SDS-PAGE)
Molecular weight: 75000 Da (4 * 75000, gel filtration, SDS-PAGE); 280000 Da (gel filtration)
pH optimum: 7.5
Stability: extremely unstable during purification
Storage: -80°C, 3 months

Teplyakov, A.; Obmolova, G.; Badet, B.; Badet-Denisot, M.A. Channeling of ammonia in glucosamine-6-phosphate synthase (2001), J. Mol. Biol., 313, 1093-1102.
Organisms: Escherichia coli
Protein: glmS (P17169)
Substrates and products: L-glutamine + D-fructose 6-phosphate -> L-glutamate + D-glucosamine 6-phosphate (mechanism proposed)
Subunits: dimer (2 * 70000, calculated by means of crystalline structure determined by X ray diffraction)
Molecular weight: 70000 Da (2 * 70000, calculated by means of crystalline structure determined by X ray diffraction)
Crystal structure: crystal structure of intact protein

Todorova, R. Isomerase activity of the C-terminal fructose-6-phosphate binding domain of glucosamine-6-phosphate synthase from Escherichia coli (2001), J. Enzyme Inhib., 16, 373-380.
Organisms: Escherichia coli
Protein: HB101 strain
Substrates and products: D-fructose 6-phosphate <=> D-glucose 6-phosphate (isomerase activity studied over C-terminal D-fructose 6-phosphate binding domain constituted by residues 241 to 608)
KM: 3.8 mM for D-fructose 6-phosphate (pH 7.2, 37°C, isomerization catalyzed by C-terminal domain); 16 mM for D-glucose 6-phosphate (pH 7.2, 37°C, isomerization catalyzed by C-terminal domain)

Chmara, H.; Zahner, H.; Borowski, E.; Milewski, S. Inhibition of glucosamine-6-phosphate synthetase from bacteria by anticapsin (1984), J. Antibiot., 37, 652-658.
Organisms: Bacteria
Substrates and products: L-glutamine + D-fructose 6-phosphate -> L-glutamate + D-glucosamine 6-phosphate
Inhibitors (-): anticapsin (competitive)
Ki: for anticapsin (KI varying from 0.001 - 1)
KM: 1 mM for L-glutamine
Names used: glucosamine-6-phosphate synthetase

Wojciechowski, M.; Milewski, S.; Mazerski, J.; Borowski, E. Glucosamine-6-phosphate synthase, a novel target for antifungal agents. Molecular modelling studies in drug design (2005), Acta Biochim. Pol., 52, 647-653.
Organisms: Homo sapiens
Substrates and products: L-glutamine + D-fructose 6-phosphate -> L-glutamate + D-glucosamine 6-phosphate
Inhibitors (-): 2-amino-2-deoxy-D-glucitol-6-phosphate (inhibitor of the sugar isomerising domain); 2-amino-2-deoxy-D-mannitol-6-phosphate (exhibits stronger affinity for the sugar-binding site of GlcN-6-P synthase than 2-amino-2-deoxy-D-glucitol-6-phosphate); 6-diazo-5-oxo-L-norleucine (inhibitor of the glutamine binding site); anticapsin (inhibitor of the glutamine binding site); arabinose oxime 5-phosphate (inhibitor of the sugar isomerising domain); N3-(4-Methoxyfumaroyl)-L-2,3-diaminopropanoic acid (acts as active-site-directed inactivator blocking the N-terminal, glutamine-binding domain of the enzyme; inhibitor of the glutamine binding site); N3-bromoacetyl-L-2,3-diaminopropanoic acid (inhibitor of the glutamine binding site); N3-L-trans-epoxysuccinamoyl-L-2,3-diaminopropanoic acid (inhibitor of the glutamine binding site)
Application: medicine (target for antifungal agents)
Names used: GlcN-6-P synthase; glucosamine-6-phosphate synthase; L-glutamine: L-fructose-6-phosphate amidotransferase

Olchowy, J.; Jedrzejczak, R.; Milewski, S.; Rypniewski, W. Crystallization and preliminary X-ray analysis of the isomerase domain of glucosamine-6-phosphate synthase from Candida albicans (2005), Acta Crystallogr. Sect. F, 61, 994-996.
Organisms: Candida albicans
Substrates and products: L-glutamine + D-fructose 6-phosphate -> L-glutamate + D-glucosamine 6-phosphate
Inhibitors (-): 2-amino-2-deoxy-D-glucitol 6-phosphate
Molecular weight: 42000 Da (isomerase domain consisting of residues 346-712, X-ray crystallography)
Crystal structure: hanging drop vapour diffusion and sitting drop vapour diffusion in 20% (w/v) PEG 600 and 0.15 M KSCN at pH 8.5
Cloning: expressed in Escherichia coli BL21(DE3)pLysS cells
Purification: Ni2+-IDA agarose chromatography and Superdex 200 gel filtration
Names used: GlcN-6-P synthase; glucosamine-6-phosphate synthase; L-glutamine:D-fructose-6-phosphate amidotransferase

Milewski, S.; Janiak, A.; Wojciechowski, M. Structural analogues of reactive intermediates as inhibitors of glucosamine-6-phosphate synthase and phosphoglucose isomerase (2006), Arch. Biochem. Biophys., 450, 39-49.
Organisms: Candida albicans
Substrates and products: L-glutamine + D-fructose 6-phosphate -> L-glutamate + D-glucosamine 6-phosphate
Inhibitors (-): 2-amino-2-deoxy-D-glucitol-6-phosphate; 2-amino-2-deoxy-D-glucitol-6-phosphate dimethyl ester; 2-amino-2-deoxy-D-mannitol-6-phosphate; 5-phospho-D-arabinoamide; N-acetyl-2-amino-2-deoxy-D-glucitol-6-phosphate
Ki: 0.009 mM for 2-amino-2-deoxy-D-mannitol-6-phosphate; 0.035 mM for 2-amino-2-deoxy-D-glucitol-6-phosphate; 0.62 mM for 5-phospho-D-arabinoamide; 0.68 mM for 2-amino-2-deoxy-D-glucitol-6-phosphate dimethyl ester; 0.84 mM for N-acetyl-2-amino-2-deoxy-D-glucitol-6-phosphate
Cloning: expressed in Saccharomyces cerevisiae strain YRS C-65
Names used: GlcN-6-P synthase; glucosamine-6-phosphate synthase; L-glutamine:D-fructose-6-phosphate amidotransferase (hexose isomerizing)

Olchowy, J.; Gabriel, I.; Milewski, S. Functional domains and interdomain communication in Candida albicans glucosamine-6-phosphate synthase (2007), Biochem. J., 404, 121-130.
Organisms: Candida albicans
Substrates and products: D-fructose 6-phosphate -> D-glucose 6-phosphate (determination of hexose phosphate-isomerizing activity); L-gamma-glutamyl-p-nitroanilide + D-fructose 6-phosphate -> ?; L-gamma-glutamyl-p-nitroanilide + H2O -> L-glutamine + p-nitroaniline (determination of amidohydrolysing activity); L-glutamine + D-fructose 6-phosphate -> L-glutamate + D-glucosamine 6-phosphate
KM: 0.31 mM for L-gamma-glutamyl-p-nitroanilide (residues 1-345, His-tagged glutamine amide-hydrolysing domain, pH 7.5, 25°C); 0.34 mM for L-glutamate (reaction mixture contains 10 mM L-glutamate, 1 mM EDTA, 1 mM DTT and an appropriately diluted enzyme preparation in 20 mM HEPES buffer (pH 7.5) at 25°C); 0.34 mM for L-glutamine (glutamine 6-phosphate-synthetic activity, wild-type, pH 7.5, 25°C); 0.64 mM for L-gamma-glutamyl-p-nitroanilide (wild-type with C-terminal His-tag, pH 7.5, 25°C); 0.67 mM for L-gamma-glutamyl-p-nitroanilide (wild-type, pH 7.5, 25°C); 0.67 mM for L-gamma -glutamyl-p-nitroanilide (reaction mixture contains 1 mM L-gamma-glutamyl-p-nitroanilide, 1 mM EDTA, 1 mM DTT and the appropriately diluted enzyme preparation in 20 mM HEPES buffer (pH 7.5) at 25°C); 1.08 mM for D-fructose 6-phosphate (hexose phosphate-isomerizing activity, wild-type with N-terminal His-tag, pH 7.5, 25°C); 1.2 mM for D-fructose 6-phosphate (reaction mixture contains 2 mM D-fructose 6-phosphate, 0.5 mM NADP+, 1 mM EDTA, and appropriately diluted GlcN-6-P synthase preparation in 50 mM Tris/HCl buffer (pH 7.5) at 25°C); 1.2 mM for D-fructose 6-phosphate (hexose phosphate-isomerizing activity, wild-type, pH 7.5, 25°C); 1.4 mM for D-fructose 6-phosphate (hexose phosphate-isomerizing activity, residues 346-712, His-tagged hexose phosphate-isomerizing domain, pH 7.5, 25°C); 1.41 mM for D-fructose 6-phosphate (glutamine 6-phosphate-synthetic activity, wild-type, pH 7.5, 25°C); 6.5 mM for D-fructose 6-phosphate (hexose phosphate-isomerizing activity, wild-type with C-terminal His-tag, pH 7.5, 25°C); 12.2 mM for L-gamma-glutamyl-p-nitroanilide (wild-type with N-terminal His-tag, pH 7.5, 25°C)
kcat: 0.00092 s-1 for L-gamma-glutamyl-p-nitroanilide (wild-type with N-terminal His-tag, pH 7.5, 25°C); 0.004 s-1 for D-fructose 6-phosphate (hexose phosphate-isomerizing activity, wild-type with C-terminal His-tag, pH 7.5, 25°C); 0.0075 s-1 for L-gamma-glutamyl-p-nitroanilide (residues 1-345, His-tagged glutamine amide-hydrolysing domain, pH 7.5, 25°C); 0.0092 s-1 for D-fructose 6-phosphate (hexose phosphate-isomerizing activity, residues 346-712, His-tagged hexose phosphate-isomerizing domain, pH 7.5, 25°C); 0.012 s-1 for L-gamma-glutamyl-p-nitroanilide (wild-type, pH 7.5, 25°C); 0.0123 s-1 for L-gamma-glutamyl-p-nitroanilide (reaction mixture contains 1 mM L-gamma-glutamyl-p-nitroanilide, 1 mM EDTA, 1 mM DTT and the appropriately diluted enzyme preparation in 20 mM HEPES buffer (pH 7.5) at 25°C); 0.013 s-1 for L-gamma-glutamyl-p-nitroanilide (wild-type with C-terminal His-tag, pH 7.5, 25°C); 0.021 s-1 for D-fructose 6-phosphate (hexose phosphate-isomerizing activity, wild-type with N-terminal His-tag, pH 7.5, 25°C); 0.021 s-1 for D-fructose 6-phosphate (hexose phosphate-isomerizing activity, wild-type, pH 7.5, 25°C); 0.0213 s-1 for D-fructose 6-phosphate (reaction mixture contains 2 mM D-fructose 6-phosphate, 0.5 mM NADP+, 1 mM EDTA, and appropriately diluted GlcN-6-P synthase preparation in 50 mM Tris/HCl buffer (pH 7.5) at 25°C); 12 s-1 for L-glutamate (reaction mixture contains 10 mM L-glutamate, 1 mM EDTA, 1 mM DTT and an appropriately diluted enzyme preparation in 20 mM HEPES buffer (pH 7.5) at 25°C); 12 s-1 for L-glutamine (glutamine 6-phosphate-synthetic activity, wild-type, pH 7.5, 25°C)
Specific activity: 0.021 µmol/min/mg (glutamine 6-phosphate-synthetic activity, mutant V711F, pH 7.5, 25°C); 0.05 µmol/min/mg (glutamine 6-phosphate-synthetic activity, mutant W97G, pH 7.5, 25°C); 0.095 µmol/min/mg (amidohydrolysing activity of the mutant enzyme W97G using D-fructose 6-phosphate as substrate); 0.256 µmol/min/mg (amidohydrolysing activity of the mutant enzyme W97F using D-fructose 6-phosphate as substrate); 0.89 µmol/min/mg (amidohydrolysing activity of the wild type enzyme using D-fructose 6-phosphate as substrate); 0.94 µmol/min/mg (amidohydrolysing activity of the mutant enzyme V711F using D-fructose 6-phosphate as substrate); 1.2 µmol/min/mg (glutamine 6-phosphate-synthetic activity, mutant W97F, pH 7.5, 25°C); 12 µmol/min/mg (glutamine 6-phosphate-synthetic activity, wild-type, pH 7.5, 25°C)